Mgl2 (MGI:MGI:2385729)
Organism: Mus musculus
Type: Gene Ontology causal activity model

Annotated activities:
- Mgl2 has carbohydrate binding [direct assay: PMID 12016228]